Organism: Stachybotrys chartarum IBT 7711
Core enzymes: NR-PKS

Genes, in cluster order
- SAT1 (S7711_07275; KEY74368.1): FAD-dependent monooxygenase SAT1
- SAT2 (S7711_07276; KEY74369.1): short-chain dehydrogenase/reductase SAT2
- SAT3 (S7711_07277; KEY74370.1): short-chain dehydrogenase/reductase SAT3
- SAT4 (S7711_07278; KEY74371.1): hypothetical protein SAT4
- SAT5 (S7711_07279; KEY74372.1): acetyltransferase SAT5
- SAT6 (S7711_07280; KEY74373.1): esterase SAT6
- SAT7 (S7711_07281; KEY74374.1): FAD-dependent monooxygenase SAT7
- SAT8 (S7711_07282; KEY74375.1): polyketide synthase SAT8
- SAT9 (S7711_07283; KEY74376.1): hypothetical protein SAT9
- SAT10 (S7711_07284; KEY74377.1): ankyrin repeat domain-containing protein SAT10

References: PMID 25015739, doi:10.1186/1471-2164-15-590

The cluster makes satratoxin (FunBGCs FBGC00215).